Reaction: H2O + beta-L-Aspartyl-L-lysine <-> L-Aspartate + L-Lysine (SABIO-RK)

Escherichia coli: beta-aspartyl-peptidase (EC 3.4.19.5), iaaA (P37595). Source: Isoaspartyl dipeptidase activity of plant-type asparaginases (PMID 11988085).
  - beta-L-Aspartyl-L-lysine + H2O => L-Lysine + L-Aspartate; recombinant; pH 7.4, 35 °C; Km(beta-L-Aspartyl-L-lysine) 0.00124 M, Vmax/Km(beta-L-Aspartyl-L-lysine) 0.8 l g^-1 s^-1, Vmax 0.001 mol s^-1 g^-1
Nostoc sp.: beta-aspartyl-peptidase (EC 3.4.19.5), all3922 (Q8YQB1). Source: Isoaspartyl dipeptidase activity of plant-type asparaginases (PMID 11988085).
  - beta-L-Aspartyl-L-lysine + H2O => L-Aspartate + L-Lysine; recombinant; pH 7.4, 35 °C; Vmax 0.00037 mol s^-1 g^-1, Vmax/Km(beta-L-Aspartyl-L-lysine) 0.7 l g^-1 s^-1, Km(beta-L-Aspartyl-L-lysine) 0.00053 M
Synechocystis sp.: beta-aspartyl-peptidase (EC 3.4.19.5), sll0422 (P74383). Source: Isoaspartyl dipeptidase activity of plant-type asparaginases (PMID 11988085).
  - H2O + beta-L-Aspartyl-L-lysine => L-Aspartate + L-Lysine; recombinant; pH 7.4, 35 °C; Vmax/Km(beta-L-Aspartyl-L-lysine) 0.8833 l g^-1 s^-1, Vmax 0.00049 mol s^-1 g^-1, Km(beta-L-Aspartyl-L-lysine) 0.00055 M